MIBiG BGC0003122: Plesiocin

Organism: Plesiocystis pacifica SIR-1 (NCBI taxon 391625)
Biosynthetic class: ribosomal, RiPP (RiPP type Graspetide; The core sequence mentioned above is that of the characterized tryptic digest. Based on the presence of a Gly-Gly leader cleavage motif, the "actual" core peptide might possess an additional Lys at the N-terminus. The numberings for crosslinks are based off of the characterized plesiocin; precursor peptide EDM74818.1, core GGPYTTLAIGEEDPITTLAIGEEDPDPTTLALGEEDPTTLAIGEE; other crosslink between residues 5 and 12 (ester); other crosslink between residues 6 and 11 (ester); other crosslink between residues 16 and 23 (ester); other crosslink between residues 17 and 22 (ester); other crosslink between residues 28 and 35 (ester); other crosslink between residues 29 and 34 (ester); other crosslink between residues 38 and 45 (ester); other crosslink between residues 39 and 44 (ester))
Locus: ABCS01000021.1, positions 48533-50807. Evidence linking the locus to the compound: Enzymatic assays [doi:10.1021/acs.biochem.7b00808]; Heterologous expression [doi:10.1021/acs.biochem.7b00808]
Locus: ABCS01000114.1, positions 18654-18869. Evidence linking the locus to the compound: Heterologous expression [doi:10.1021/acs.biochem.7b00808]; Enzymatic assays [doi:10.1021/acs.biochem.7b00808]
Annotation: completeness unknown, quality medium, entry retired (validation failed).

Compounds
- Plesiocin: C200H299N45O71, 4467.1200 Da; class Depsipeptide, Macrocyclic; moieties ω-esters; bioactivity: inhibitor at 7.5 nanomolar; structure evidence: Mass spectrometry [doi:10.1021/acs.biochem.7b00808]; MS/MS [doi:10.1021/acs.biochem.7b00808]; Chemical derivatisation [doi:10.1021/acs.biochem.7b00808]

Precursor peptide for plesiocin (PsnA2) is located on a different locus (ABCS01000114.1: 18654-18869 ) than the rest of the BGC

Annotated genes
- EDM74818.1: precursor

References: doi:10.1021/acs.biochem.7b00808